# Dystrophin complex (Dmd; Stnb1)
Organism: Mus musculus
Source: CORUM 5.0

Subunits:
- Dmd
- Sntb1